Kinetic measurements of one enzymatic reaction
Rhodococcus rhodochrous: haloalkane dehalogenase (EC 3.8.1.5), dhaA (P0A3G2). Source: Steady-state and pre-steady-state kinetic analysis of halopropane conversion by a rhodococcus haloalkane dehalogenase (PMID 12834356).
  - forward direction; recombinant; pH 9.4, 30 °C; kcat 3 s^-1, Km(3-Bromo-1-propanol) 0.0033 M, kcat/Km(3-Bromo-1-propanol) 910 M^-1 s^-1

Reaction: H2O + 3-Bromo-1-propanol <-> Br- + 1,3-Propanediol (SABIO-RK)
MetaNetX Reaction: MNXR133330